Organism: Salmonella gallinarum (strain 287/91 / NCTC 13346)

Member: Phosphatidylglycerol--prolipoprotein diacylglyceryl transferase, gene lgt (SG2910), UniProt B5RDX8, EC 2.5.1.145
  L-cysteinyl-[prolipoprotein] + a 1,2-diacyl-sn-glycero-3-phospho-(1'-sn-glycerol) = an S-1,2-diacyl-sn-glyceryl-L-cysteinyl-[prolipoprotein] + sn-glycerol 1-phosphate + H(+) [RHEA:56712]
  Location: Cell inner membrane; Multi-pass membrane protein
  Evidence for the pathway: by sequence model

Pathway: lipoprotein biosynthesis (diacylglyceryl transfer) (protein modification) in Salmonella gallinarum (strain 287/91 / NCTC 13346).
